# SLU7
Organism: Homo sapiens

Complexes listed under this subunit:
HT_SC_Cluster306: SLU7, PRPF18 [Compleat]
HT_DM_Cluster226: SLU7, ZBTB48, BCL6, ZNF83, APLF, ZNF341 [Compleat; PMID 22036573]